# RA (made or released through ALDH1A2)
Organism: Homo sapiens

Receptors in cell-cell communication lists:
1. RARA+CRABP2: listed by CellChatDB v2; RA signalling; non-protein signaling
2. RARA+RXRA+CRABP2: listed by CellChatDB v2; RA signalling; non-protein signaling
3. RARB+CRABP2: listed by CellChatDB v2; RA signalling; non-protein signaling
4. RARB+RXRB+CRABP2: listed by CellChatDB v2; RA signalling; non-protein signaling
5. RARG+CRABP2: listed by CellChatDB v2; RA signalling; non-protein signaling
6. RARG+RXRG+CRABP2: listed by CellChatDB v2; RA signalling; non-protein signaling
7. RORB (Nuclear receptor ROR-beta): listed by CellChatDB v2; RA signalling; non-protein signaling
8. RXRA+CRABP2: listed by CellChatDB v2; RA signalling; non-protein signaling
9. RXRB+CRABP2: listed by CellChatDB v2; RA signalling; non-protein signaling
10. RXRG+CRABP2: listed by CellChatDB v2; RA signalling; non-protein signaling